Caption: Proposed regulatory pathway for seed coat mucilage biosynthesis. AP2 and TTG1, EGL3/TT8, and MYB5/TT2 complex activate GL2 and TTG2, GL2 acts upstream of MUM4, and AtGATL5 is positively regulated by both GL2 and TTG2. MYB61 is independent from the AP2 and TTG1 pathway and positively regulates AtGATL5 slightly (dashed arrow). This pathway cartoon was adapted from , , and .
Paper: GALACTURONOSYLTRANSFERASE-LIKE5 Is Involved in the Production of Arabidopsis Seed Coat Mucilage. Yingzhen Kong, et al. Plant Physiol. 2013 Nov;163(3):1203-1217. PMC3813644, F7
Pathway figure: Proposed regulatory pathway for seed coat mucilage biosynthesis
